A KEGG ortholog group

[Diseases]
* Dyskeratosis congenita (H00507)

[Functional classification]
* KEGG Orthology (KO) > Brite Hierarchies > Protein families: genetic information processing > DNA replication proteins
* KEGG Orthology (KO) > Brite Hierarchies > Protein families: genetic information processing > DNA repair and recombination proteins
* DNA replication proteins > Eukaryotic type > DNA Replication Termination Factors > Other termination factors
* DNA repair and recombination proteins > Eukaryotic type > DSBR (double strand breaks repair) > Other DSBR factors > Others

This ortholog is telomerase Cajal body protein 1.
KEGG ortholog K23314
Symbol: WRAP53, TCAB1

[Genes in model organisms]
* Homo sapiens (human): WRAP53
* Mus musculus (house mouse): Wrap53
* Drosophila melanogaster (fruit fly): WDR79
* Caenorhabditis elegans (nematode): tcab-1
* Saccharomyces cerevisiae (budding yeast): SWT21
* Arabidopsis thaliana (thale cress): AT4G21520
* Rattus norvegicus (rat): Wrap53
* Danio rerio (zebrafish): wrap53
* Schizosaccharomyces pombe (fission yeast): gnr1
* Oryza sativa japonica (Japanese rice): 4334044

[Cross-references]
* COG: COG2319
* GO: 0070034

[References]
* Mahmoudi S et al. Wrap53, a natural p53 antisense transcript required for p53 induction upon DNA damage. Mol Cell 33:462-71 (2009) doi:10.1016/j.molcel.2009.01.028
